Proteomic analysis of the OTULIN protein complex
Non-proteolytic ubiquitination of OTULIN regulates NF-κB signaling pathway. Mengmeng Zhao, et al. J Mol Cell Biol. 2020 Mar;12(3):163-175. PMC7181720, F1

Proteomic analysis of the OTULIN protein complex. (A) Proteomic analysis pipeline. (B) The OTULIN protein interaction network. OTULIN and the HCIPs are shown as square and circles, respectively. The blue line indicates a previously known interaction and the red line indicates a new interaction. The arrow indicates TRIM32.

Automatic matches of the figure's words to Homo sapiens gene names (unchecked): OTULIN, HLA-DRB1, TSC2, HK2, GNL3L, PUM1, OSBPL8, TRIM32, ATP2C1
